Organism: Homo sapiens

Regulation collected from pathway and interaction resources:
MAP3K1 (Mitogen-activated protein kinase kinase kinase 1) acts on [this gene product] [PhosphoPoint, SPIKE; PMID 14743216, 17145710]
Signalling regulators without a cited paper, each activates [this gene product]: AAAS, NUP153, NUP155, NUP188, NUP205, NUP210, NUP214, NUP35, NUP42, NUP43, NUP50, NUP85, NUP88, NUP93, NUP98, POM121, RAE1, RANBP2, SEH1L, TPR [Wang]
MYC (Myc proto-oncogene protein) regulates transcription of [this gene product] [HTRIdb; PMID 18414489]
Binding partners, no direction known: CD2BP2 [HINT, IntAct, SPIKE; PMID 17353931, 33961781, 35271311, 17145710]; CLNS1A [HINT, IntAct, Lit-BM-17; PMID 18984161, 33961781, 35271311, 22365833]; COIL [HINT, HuRI, IntAct; PMID 33961781, 25416956, 32296183]; DDX20 [HINT, HPRD; PMID 10601333, 33961781, 35271311]; GEMIN2 [HINT, HuRI, IntAct, Lit-BM-17; PMID 18984161, 21816274, 31799625, 33961781, 35271311, 32296183]; GEMIN6 [DIP, HINT, HPRD, IntAct; PMID 15939020, 33961781, 35271311]; HOMER3 [HuRI, IntAct; PMID 25416956, 32296183]; LSM3 [HINT, HuRI, IntAct; PMID 35271311, 32296183]; LSM5 [HINT, HPRD, HuRI, IntAct, Lit-BM-17; PMID 33961781, 34133714, 15231747, 22365833, 25416956, 32296183]; LSM6 [HINT, IntAct; PMID 33961781, 35271311, 22365833]; LSM7 [HINT, HuRI, IntAct; PMID 34133714, 35271311, 22365833, 32296183]; PSMA3 [HPRD, SPIKE; PMID 16169070, 16713569]; SF3A2 [HINT, IntAct, SPIKE; PMID 33961781, 35271311, 17332742]; SMN1 [HINT, HPRD; PMID 10556282, 19928837, 21816274, 33961781, 35271311]; SNRPA1 [HINT, IntAct; PMID 33961781, 35271311, 22365833]; SNRPB [HINT, Wang; PMID 19325628, 25555158, 33961781, 35271311]; SNRPD1 [HINT, Wang; PMID 25555158, 33961781, 35271311]; SNRPD2 [HINT, HPRD, HuRI, IntAct, Lit-BM-17, SPIKE, Wang; PMID 11226169, 19325628, 21113136, 21516107, 21816274, 23333303, 25555158, 26912367, 28076346, 28502770, 28781166, 29301961, 29360106, 29361316, 30315277, 30705154, 30728453, 30975767, 31799625, 32494006, 33007253, 33243851, 33446560, 33509932, 33961781, 35271311, 35705093, 36797247, 36867703, 37165190, 38196034, 38467876, 38467877, 38484052, 38658629, 38778104, 9417867, 22365833, 32296183]; SNRPD3 [HINT, Wang; PMID 33961781, 35271311]; SNRPE [HINT, HPRD, HuRI, IntAct, Lit-BM-17, SPIKE, Wang; PMID 11226169, 18984161, 19325628, 21113136, 21516107, 21816274, 23333303, 25555158, 26912367, 28076346, 28502770, 28781166, 29301961, 29360106, 29361316, 30315277, 30705154, 30728453, 30975767, 31799625, 32029631, 32494006, 33007253, 33243851, 33446560, 33509932, 33961781, 34133714, 35271311, 35705093, 36797247, 36867703, 37165190, 38196034, 38467876, 38467877, 38484052, 38658629, 38778104, 9417867, 22365833, 32296183]; SNRPG [HINT, HPRD, Wang; PMID 21516107, 33961781, 9417867]

Intercellular roles and location: intracellular

Target: SNRPF
Identifier: P62306
Protein name: Small nuclear ribonucleoprotein F